Organism: Oryctolagus cuniculus (Rabbit)

Sub-pathway: D-glyceraldehyde 3-phosphate and glycerone phosphate from D-glucose
Step 2 of 4: Glucose-6-phosphate isomerase, gene GPI, UniProt Q9N1E2, EC 5.3.1.9, 5.1.3.-
  alpha-D-glucose 6-phosphate <=> beta-D-fructose 6-phosphate [RHEA:11816]
  alpha-D-glucose 6-phosphate <=> beta-D-glucose 6-phosphate [RHEA:16249]
  alpha-D-fructose 6-phosphate <=> beta-D-fructose 6-phosphate [RHEA:85579]
  alpha-D-mannose 6-phosphate <=> beta-D-mannose 6-phosphate [RHEA:85583]
  D-glucose 6-phosphate => D-mannose 6-phosphate [RHEA:85575] PMID:8381960
  Location: Cytoplasm. Secreted
  Function: Isomerase that catalyzes the conversion of alpha-D-glucose-6-phosphate to beta-D-fructose-6-phosphate, the second step in glycolysis, and the reverse reaction in gluconeogenesis, within the cytoplasm (By similarity). Also shows C2-epimerase activity, interconverting D-glucose-6-phosphate (G6P) and D-mannose-6-phosphate (M6P) (PubMed:8381960). Also displays anomerase activity, interconverting alpha and beta-anomeric forms of G6P, D-fructose-6-phosphate and M6P (By similarity). In addition to its metabolic role, this enzyme functions extracellularly as a cytokine: acts as autocrine motility factor (AMF), a secreted angiogenic factor that enhances endothelial cell motility. Functions as neuroleukin, a neurotrophic factor supporting the survival of spinal and sensory neurons. Released by lectin-stimulated T-cells to induce immunoglobulin secretion (By similarity).
  Evidence for the pathway: by similarity
Step 3 of 4: ATP-dependent 6-phosphofructokinase, muscle type, gene PFKM, UniProt P00511, EC 2.7.1.11
  beta-D-fructose 6-phosphate + ATP => beta-D-fructose 1,6-bisphosphate + ADP + H(+) [RHEA:16109]
  Cofactors: Mg(2+)
  Regulation: Allosterically activated by ADP, AMP, or fructose 2,6-bisphosphate, and allosterically inhibited by ATP or citrate.
  Location: Cytoplasm
  Function: Catalyzes the phosphorylation of D-fructose 6-phosphate to fructose 1,6-bisphosphate by ATP, the first committing step of glycolysis.
  Evidence for the pathway: by sequence model
Step 3 of 4: ATP-dependent 6-phosphofructokinase, platelet type, gene PFKP, UniProt P47859, EC 2.7.1.11
  beta-D-fructose 6-phosphate + ATP => beta-D-fructose 1,6-bisphosphate + ADP + H(+) [RHEA:16109]
  Cofactors: Mg(2+)
  Regulation: Allosterically activated by ADP, AMP, or fructose 2,6-bisphosphate, and allosterically inhibited by ATP or citrate.
  Location: Cytoplasm
  Evidence for the pathway: by sequence model
Step 4 of 4: Fructose-bisphosphate aldolase A, gene ALDOA, UniProt P00883, EC 4.1.2.13
  beta-D-fructose 1,6-bisphosphate <=> D-glyceraldehyde 3-phosphate + dihydroxyacetone phosphate [RHEA:14729] PMID:20129922, PMID:2204832
  Location: Cytoplasm, myofibril, sarcomere, I band. Cytoplasm, myofibril, sarcomere, M line
  Function: Catalyzes the reversible conversion of beta-D-fructose 1,6-bisphosphate (FBP) into two triose phosphate and plays a key role in glycolysis and gluconeogenesis (PubMed:17329259, PubMed:20129922). In addition, also functions as a scaffolding protein (PubMed:17329259). In response to glucose deprivation, FBP dissociates from aldolase and acts as an adapter that promotes AMP-activated protein kinase (AMPK) activity: mechanistically, associates with transient receptor potential channels TrpV (TRPV1-TRPV4), promoting inhibition of the V-ATPase complex on lysosomes and AMPK activation via the AXIN1-STK11/LKB1 axis (By similarity).
Step 4 of 4: Fructose-bisphosphate aldolase B, gene ALDOB, UniProt P79226, EC 4.1.2.13
  beta-D-fructose 1,6-bisphosphate <=> D-glyceraldehyde 3-phosphate + dihydroxyacetone phosphate [RHEA:14729]
  beta-D-fructose 1-phosphate <=> D-glyceraldehyde + dihydroxyacetone phosphate [RHEA:30851]
  Location: Cytoplasm, cytosol. Cytoplasm, cytoskeleton, microtubule organizing center, centrosome, centriolar satellite
  Function: Catalyzes the aldol cleavage of fructose 1,6-biphosphate to form two triosephosphates dihydroxyacetone phosphate and D-glyceraldehyde 3-phosphate in glycolysis as well as the reverse stereospecific aldol addition reaction in gluconeogenesis. In fructolysis, metabolizes fructose 1-phosphate derived from the phosphorylation of dietary fructose by fructokinase into dihydroxyacetone phosphate and D-glyceraldehyde (By similarity). Acts as an adapter independently of its enzymatic activity, exerts a tumor suppressor role by stabilizing the ternary complex with G6PD and TP53 to inhibit G6PD activity and keep oxidative pentose phosphate metabolism in check (By similarity).
  Evidence for the pathway: by similarity

Sub-pathway: D-glyceraldehyde 3-phosphate from glycerone phosphate
Step 1 of 1: Triosephosphate isomerase, gene TPI1, UniProt P00939, EC 5.3.1.1, 4.2.3.3
  D-glyceraldehyde 3-phosphate <=> dihydroxyacetone phosphate [RHEA:18585] PMID:2021650
  dihydroxyacetone phosphate = methylglyoxal + phosphate [RHEA:17937] PMID:2021650
  Location: Cytoplasm
  Evidence for the pathway: by sequence model

Sub-pathway: pyruvate from D-glyceraldehyde 3-phosphate
Step 1 of 5: Glyceraldehyde-3-phosphate dehydrogenase, gene GAPDH, UniProt P46406, EC 1.2.1.12, 2.6.99.-
  D-glyceraldehyde 3-phosphate + phosphate + NAD(+) <=> (2R)-3-phospho-glyceroyl phosphate + NADH + H(+) [RHEA:10300] PMID:17934141
  S-nitroso-L-cysteinyl-[GAPDH] + L-cysteinyl-[protein] => L-cysteinyl-[GAPDH] + S-nitroso-L-cysteinyl-[protein] [RHEA:66684]
  D-erythrose 4-phosphate + phosphate + NAD(+) = (2R,3R)-1,4-bisphosphoerythronate + NADH + H(+) [RHEA:86563] PMID:27294321
  Regulation: Glyceraldehyde-3-phosphate dehydrogenase activity is inhibited by fumarate, via the formation of S-(2-succinyl)cysteine residues.
  Location: Cytoplasm, cytosol. Cytoplasm, cytoskeleton. Nucleus
Step 4 of 5: Beta-enolase, gene ENO3, UniProt P25704, EC 4.2.1.11
  (2R)-2-phosphoglycerate <=> phosphoenolpyruvate + H2O [RHEA:10164]
  Cofactors: Mg(2+)
  Location: Cytoplasm
  Evidence for the pathway: by similarity
Step 5 of 5: Pyruvate kinase PKM, gene PKM, UniProt P11974, EC 2.7.1.40, 2.7.11.1, 2.7.10.2
  phosphoenolpyruvate + ADP + H(+) => pyruvate + ATP [RHEA:18157]
  pyruvate + ATP = phosphoenolpyruvate + ADP + H(+) [RHEA:18157]
  L-tyrosyl-[protein] + ATP => O-phospho-L-tyrosyl-[protein] + ADP + H(+) [RHEA:10596]
  L-threonyl-[protein] + ATP => O-phospho-L-threonyl-[protein] + ADP + H(+) [RHEA:46608]
  Cofactors: Mg(2+), K(+)
  Regulation: [Isoform M2]: Isoform M2 is allosterically activated by D-fructose 1,6-bisphosphate (FBP). Inhibited by oxalate and 3,3',5-triiodo-L-thyronine (T3). The activity of the tetrameric form is inhibited by PML. Selective binding to tyrosine-phosphorylated peptides releases the allosteric activator FBP, leading to inhibition of PKM enzymatic activity, this diverts glucose metabolites from energy production to anabolic processes when cells are stimulated by certain growth factors. Glycolytic flux are highly dependent on de novo biosynthesis of serine and glycine, and serine is a natural ligand and allosteric activator of isoform M2.
  Regulation: [Isoform M1]: Has high pyruvate kinase activity by itself and does not require allosteric activation by D-fructose 1,6-bisphosphate (FBP) for activity.
  Location: [Isoform M2]: Cytoplasm. Nucleus. [Isoform M1]: Cytoplasm
  Evidence for the pathway: by similarity

Pathway: glycolysis (carbohydrate degradation) in Oryctolagus cuniculus (Rabbit).
